Regulon: SO3277 regulon
Organism: Shewanella denitrificans OS217
Source: RegPrecise 3
Regulator type: Transcription factor
Regulation mode: repressor
Size: 3 genes in 2 operons
Method: comparative genomics reconstruction; positions are relative to the first gene's start codon
Biological process: Multidrug resistance
Regulator family: TetR
Regulator locus tag: Sden_1279
Regulog: SO3277 - Shewanellaceae

Regulated operons:
- SO3278-SO3279. Sites: AATAGACTGGACAGTCTAGT at -134 (score 6.8); AATAGACTTGGTAGTCTAGT at -106 (score 6). Genes: SO3278 (Sden_1278): RND family efflux transporter MFP subunit; SO3279 (Sden_1277): acriflavine/multidrug efflux protein, AcrB/AcrD/AcrF family.
- SO3277. Sites: ACTAGACTACCAAGTCTATT at -123 (score 6); ACTAGACTGTCCAGTCTATT at -95 (score 6.8). Genes: SO3277 (Sden_1279): Transcriptional regulator, TetR family.
